PPP1R1B (protein phosphatase 1, regulatory (inhibitor) subunit 1B)
Signalling relations curated in SPIKE. Organism: Homo sapiens.

- Member of: PP1 (complex)
- Upstream: HSPB6 inhibits (-) the regulation of Akt by PP1 by transcription regulation, acting on PPP1R1B [Fan 2008, PMID 18948619]
- Upstream: HSPB6 inhibits (-) the regulation of AKT1 by PP1 by physical interaction, acting on PPP1R1B [Fan 2008, PMID 18948619]
- Downstream: PPP1R1B inhibits (-) PPP1CA by physical interaction [Bollen 2001, PMID 11440854]
- Interacts with: ROBO2 (IP) [PMID 16169070, 16713569]; DLGAP4 (IP) [PMID 16169070]